TIMM10 (translocase of inner mitochondrial membrane 10 homolog (yeast))
Signalling relations curated in SPIKE. Organism: Homo sapiens.

- Interacts with: TIMM9 (Y2H) [PMID 14726512, 17145710]; TIMM10B (Y2H) [PMID 17145710]; TIMM22 (Y2H) [PMID 17145710]